VEGFA-VEGFR2 Pathway (part 1 of 2)

Organism: Homo sapiens
Source: Reactome R-HSA-4420097

Parent pathway: Signaling by VEGF
Child pathways:
- VEGFR2 mediated cell proliferation
- VEGFR2 mediated vascular permeability

Angiogenesis is the formation of new blood vessels from preexisting vasculature. One of the most important proangiogenic factors is vascular endothelial growth factor (VEGF). VEGF exerts its biologic effect through interaction with transmembrane tyrosine kinase receptors VEGFR, selectively expressed on vascular endothelial cells. VEGFA signaling through VEGFR2 is the major pathway that activates angiogenesis by inducing the proliferation, survival, sprouting and migration of endothelial cells (ECs), and also by increasing endothelial permeability (Lohela et al. 2009, Shibuya & Claesson-Welsh 2006, Claesson-Welsh & Welsh, 2013). The critical role of VEGFR2 in vascular development is highlighted by the fact that VEGFR2-/- mice die at E8.5-9.5 due to defective development of blood islands, endothelial cells and haematopoietic cells (Shalaby et al. 1995).
PMID: 23216836, 7596435, 13678960, 16633338, 16336962, 17344076, 19230644

Steps, following the curated links (steps without a link are placed after those that make their inputs), 52 in all:

Step 1. VEGFA-165 dimer binds VEGFA inhibitors
In normal development vascular endothelial growth factors (VEGFs) are crucial regulators of vascular development during embryogenesis (vasculogenesis) and blood-vessel formation in the adult (angiogenesis). In tumor progression, activation of VEGF pathways promotes tumor vascularization, facilitating tumor growth and metastasis. Abnormal VEGF function is also associated with inflammatory diseases including atherosclerosis, and hyperthyroidism. Inhibition of this process may provide clinical benefits to patients suffering from cancer, diabetic macular edema (DME) and age-related macular degeneration (AMD). VEGFA inhibitors are therapeutic options for these diseases (Melincovici et al. 2018, Aguilar-Cazares et al. 2019, Kim et al. 2019).
Aflibercept is a recombinant protein which is indicated for DME, AMD and part of a combined treatment for metastatic colorectal cancer (Chu 2009, Tang & Moore 2013).
Abicipar Pegol (MP0112) is an investigational compound that has been used in trials studying the treatment of DME and AMD (Campochiaro et al. 2013).
Brolucizumab (RTH258, ESBA1008,4) is a monoclonal antibody indicated to treat AMD (Yannuzzi et al. 2019).
Pegaptanib is a polynucleotide aptamer used to treat AMD (Gragoudas et al. 2004, Vinores 2006).
Ranibizumab is a recombinant humanized IgG1 kappa isotype monoclonal antibody fragment designed for intraocular use. It is indicated for the treatment of DME and AMD (Nguyen et al. 2006, Ferrara et al. 2006).
Vanucizumab is an investigational monoclonal antibody that has been used in trials studying the treatment of colorectal cancer and advanced/metastatic solid tumours (Hidalgo et al. 2018, Bendell et al. 2019).
Bevacizumab (Avastin) is a humanized monoclonal IgG antibody, and inhibits angiogenesis by binding and inhibiting VEGFA (Papachristos et al. 2019). Researchers have identified higher VEGF expression in patients with COVID-19, which may contribute to lung pathologies. Bevacizumab is being investigated for the treatment of lung complications associated with severe cases of COVID-19 (Phase 2/3 NCT04275414) (Rosa & Santos 2020).
Reaction: VEGFA inhibitors + VEGFA-165 dimer → VEGFA-165 dimer:VEGFA inhibitors
Compartment: extracellular region
Where:
  VEGFA inhibitors = any of aflibercept (6786), bevacizumab (6771), brolucizumab (8713), pegaptanib, ranibizumab (6779), vanucizumab (9132), abicipar pegol (8371)
  pegaptanib = pegaptanib [Guide to Pharmacology:6836]
  VEGFA-165 dimer = complex of 2 VEGFA-165
  VEGFA-165 dimer:VEGFA inhibitors = complex of VEGFA inhibitors, VEGFA-165 dimer
PMID: 31921656, 17046701, 15625332, 17031284, 31570519, 24179482, 17717967, 31413539, 30173249, 31359157, 32256547, 31752122, 29217526, 23218689, 19236257

Step 2. VEGFA-165 dimer binds VEGFR2 dimer
Binding of vascular endothelial growth factor A dimer (VEGFA dimer) to vascular endothelial growth factor receptor 2 dimer (VEGFR2, aka KDR, FLK1) (Ruch et al. 2007) induces receptor dimerization and autophosphorylation, leading to the recruitment of downstream signalling molecules. VEGFA isoform 4 (VEGFA-165) is widely expressed. Signaling through VEGFR2 is the major pathway that activates angiogenesis by inducing the proliferation, survival, sprouting and migration of endothelial cells (ECs), and also by increasing endothelial permeability (Lohela et al. 2009, Shibuya & Claesson-Welsh 2006, Claesson-Welsh & Welsh, 2013).
Reaction: KDR [plasma membrane] + VEGFA-165 dimer [extracellular region] → VEGFA-165 dimer:VEGFR2 [plasma membrane]
Inhibited by: VEGFA-165 dimer:VEGFA inhibitors [extracellular region]
Where:
  VEGFA-165 dimer:VEGFR2 = complex of KDR, VEGFA-165 dimer
PMID: 23216836, 16336962, 17293873, 19230644
Next: step 3

Step 3. VEGFR2 autophosphorylates
Binding of VEGFA to VEGFR2 induces receptor dimerization and autophosphorylation, leading to the recruitment of downstream signalling molecules. Once the two VEGFR2 receptors are cross-linked to each other, via simultaneous interaction with VEGFA dimer, their membrane-proximal Ig-like domain 7s are held in close proximity so that low-affinity homotypic interactions between these domains further stabilise the receptor dimers. This allows for the exact positioning of the intracellular kinase domains resulting in VEGFR2 autophosphorylation (Ruch et al. 2007, Holmes at al. 2007). The major tyrosine residues known to be autophosphorylated are Y801 and Y951 in the kinase-insert domain, Y1054 and Y1059 within the kinase domain, and Y1175 and Y1214 in the C-terminal tail of VEGFR (Dougher-Vermazen et al. 1994, Cunningham et al. 2007, Kendall et al. 1999, Matsumoto et al. 2005). The Y1175 (mice Y1173) is crucial for endothelial and haemopoietic cell development. Mice with muatation Y1173F die between E8.5 and E9.5 from lack of endothelial and haemopoietic development (Sakurai et al. 2005).
Reaction: VEGFA-165 dimer:VEGFR2 [plasma membrane] + KDR [plasma membrane] + 12 ATP [cytosol] → 12 ADP [cytosol] + VEGFA dimer:p-6Y-VEGFR2 dimer [plasma membrane]
Enzyme or catalyst: VEGFA-165 dimer:VEGFR2 [plasma membrane], protein tyrosine kinase activity (active unit: KDR) (EC 2.7.10.2)
Where:
  VEGFA dimer:p-6Y-VEGFR2 dimer = complex of p-6Y-VEGFR2 dimer, VEGFA-165 dimer
  p-6Y-VEGFR2 dimer = complex of 2 p-Y951,Y1054,Y1059,Y1175,Y1214-KDR
  p-Y951,Y1054,Y1059,Y1175,Y1214-KDR: with O4'-phospho-L-tyrosine at 1214, O4'-phospho-L-tyrosine at 1054, O4'-phospho-L-tyrosine at 1059, O4'-phospho-L-tyrosine at 1175, O4'-phospho-L-tyrosine at 951, O4'-phospho-L-tyrosine at 801
PMID: 15644447, 15962004, 9398617, 17293873, 10037737, 7999104
Follows, from another pathway: VEGF-A,C,D bind to VEGFR2 leading to receptor dimerization (in VEGF binds to VEGFR leading to receptor dimerization)
Next: step 45, step 14, step 31, step 36, step 4, step 20
Leads on, in another pathway, to: p-6Y-VEGFR2 binds PLCG1 (in VEGFR2 mediated cell proliferation)

Step 4. p-6Y-VEGFR2 binds SHB
The adaptor protein SHB (Src homology 2 domain-containing adapter protein B) binds to phosphorylated tyrosine Y1175 in VEGFR2 and regulates the PTK2/FAK activity and endothelial cell migration. The SH2 domain located in the C-terminus of SHB interacts with the phosphotyrosine residue in VEGFR2 (Holmqvist et al. 2004). SHB is not required for vascular development, but SHB-deficient mice shows diffects in vessel functionality (Christoffersson et al. 2012) and impaired tumor growth (Funa et al. 2009).
Reaction: VEGFA dimer:p-6Y-VEGFR2 dimer [plasma membrane] + SHB [cytosol] → VEGFA dimer:p-6Y-VEGFR2 dimer:SHB [plasma membrane]
Where:
  VEGFA dimer:p-6Y-VEGFR2 dimer:SHB = complex of VEGFA dimer:p-6Y-VEGFR2 dimer, SHB
PMID: 15026417, 19223532, 22562363
Next: step 5

Step 5. SRC-1 phosphorylates SHB
Association of SHB with VEGFR2 leads to its Src-dependent tyrosine phosphorylation and activation (Holmqvist et al. 2003, Holmqvist et al. 2004).
Reaction: VEGFA dimer:p-6Y-VEGFR2 dimer:SHB [plasma membrane] + ATP [cytosol] → VEGFA dimer:p-6Y-VEGFR2 dimer:p-S-SHB [plasma membrane] + ADP [cytosol]
Enzyme or catalyst: SRC-1 [cytosol], protein tyrosine kinase activity (active unit: p-Y419-SRC(2-536) {O4'-phospho-L-tyrosine at 419}) (EC 2.7.10.2)
Where:
  VEGFA dimer:p-6Y-VEGFR2 dimer:p-S-SHB = complex of pS-SHB, VEGFA dimer:p-6Y-VEGFR2 dimer
  pS-SHB: with O-phospho-L-serine
PMID: 15026417, 12464388
Next: step 6

Step 6. PTK2 binds p-S-SHB and is recruited to p-6Y-VEGFR2
SHB binds focal adhesion kinase 1 (FAK1; also known as PTK2) via its PTB domain in a phosphotyrosine-dependent manner. This regulates FAK1 phosphorylation, leading to Src dependent enhanced cell spreading (Holmqvist et al. 2003). During vascular development, FAK1 is involved in the control of endothelial cell migration (Holmquist et al. 2004), vascular permeability (Chen et al. 2012) and tube formation (Bohnsack & Hirshi, 2003).
Reaction: VEGFA dimer:p-6Y-VEGFR2 dimer:p-S-SHB [plasma membrane] + PTK2 [cytosol] → VEGFA:p-6Y-VEGFR2:p-SHB:PTK2 [plasma membrane]
Where:
  VEGFA:p-6Y-VEGFR2:p-SHB:PTK2 = complex of VEGFA dimer:p-6Y-VEGFR2 dimer:p-S-SHB, PTK2
PMID: 12595334, 15026417, 9182576, 22264731
Next: step 7

Step 7. PTK2 autophosphorylates
Six tyrosine phosphorylation sites in focal adhesion kinase 1 (FAK1) serve to modulate FAK1 kinase activity or mediate FAK1 interaction with SH2-domain containing proteins. These are Y397, Y407, Y576, Y577, Y861 and Y925 (Mitra et al. 2005). They are differentially phosphorylated by diverse agonists and implicated in transmitting different signals and effects (Ciccimaro et al. 2006, Le Boeuf et al. 2004,2006). Y397 is the major autophosphorylation site present upstream of the FAK kinase domain (Schaller et al. 1994). In response to VEGF stimulation FAK1 is recruited and autophosphorylated at Y397. This phosphorylated tyrosine then creates a binding site for other signaling proteins that link FAK1 to downstream signaling pathways and the actin cytoskeleton (Toutant et al. 2002).
Reaction: VEGFA:p-6Y-VEGFR2:p-SHB:PTK2 [plasma membrane] + ATP [cytosol] → ADP [cytosol] + VEGFA:p-6Y-VEGFR2:p-SHB:p-Y397-PTK2 [plasma membrane]
Enzyme or catalyst: VEGFA:p-6Y-VEGFR2:p-SHB:PTK2 [plasma membrane], protein tyrosine kinase activity (active unit: PTK2) (EC 2.7.10.2)
Where:
  VEGFA:p-6Y-VEGFR2:p-SHB:p-Y397-PTK2 = complex of p-Y397-PTK2, VEGFA dimer:p-6Y-VEGFR2 dimer:p-S-SHB
  p-Y397-PTK2: with O4'-phospho-L-tyrosine at 397
PMID: 17117420, 15688067, 15247219, 12391143, 16760434
Next: step 8

Step 8. SRC-1 binds p-Y397-PTK2
Autophosphorylation of Y397 on FAK1 provides a high affinity binding site for the Src homology 2 (SH2) domain of Src family kinases (SFKs) allowing their recruitment, activation and subsequent transphosphorylation of FAK1 at additional sites (Calalb et al. 1995).
Reaction: VEGFA:p-6Y-VEGFR2:p-SHB:p-Y397-PTK2 [plasma membrane] + SRC-1 [cytosol] → VEGFA:p-6Y-VEGFR2:p-SHB:p-Y397-PTK2:SRC-1 [plasma membrane]
Where:
  VEGFA:p-6Y-VEGFR2:p-SHB:p-Y397-PTK2:SRC-1 = complex of VEGFA:p-6Y-VEGFR2:p-SHB:p-Y397-PTK2, SRC-1
PMID: 7529876, 7509446
Next: step 39, step 9, step 22

Step 9. SRC-1 phosphorylates p-Y397-PTK2
Src family kinases (SFKs) induce transphosphorylation of tyrosyl residues Y576, Y577, Y861 and Y925. Phosphorylation of Y576 and Y577 within the catalytic domain confers maximal FAK1 enzymatic activity and signaling in response to adhesion (Calalb et al. 1995, Brunton et al. 2005). Y576 and Y861 are both phosphorylated in a Src-dependent manner in response to VEGF (Abu-Ghazaleh et al. 2001, Le Boeuf et al. 2006, 2004). Phosphorylation of FAK on Y861 contributes to the recruitment of vinculin to FAK1 (Le Boeuf et al. 2004).
Reaction: VEGFA:p-6Y-VEGFR2:p-SHB:p-Y397-PTK2:SRC-1 [plasma membrane] + 5 ATP [cytosol] → VEGFA:p-6Y-VEGFR2:p-SHB:p-5Y-PTK2:SRC-1 [plasma membrane] + 5 ADP [cytosol]
Enzyme or catalyst: VEGFA:p-6Y-VEGFR2:p-SHB:p-Y397-PTK2:SRC-1 [plasma membrane], protein tyrosine kinase activity (active unit: SRC-1) (EC 2.7.10.2)
Where:
  VEGFA:p-6Y-VEGFR2:p-SHB:p-5Y-PTK2:SRC-1 = complex of SRC-1, VEGFA:p-6Y-VEGFR2:p-SHB:p-5Y-PTK2
  VEGFA:p-6Y-VEGFR2:p-SHB:p-5Y-PTK2 = complex of p-5Y-PTK2, VEGFA dimer:p-6Y-VEGFR2 dimer:p-S-SHB
  p-5Y-PTK2: with O4'-phospho-L-tyrosine at 397, O4'-phospho-L-tyrosine at 576, O4'-phospho-L-tyrosine at 577, O4'-phospho-L-tyrosine at 861, O4'-phospho-L-tyrosine at 925
PMID: 7529876, 15735019, 11696015, 15247219, 16760434
Next: step 10

Step 10. HSP90AA1 binds p-6Y-VEGFR2
Heat-shock protein of 90 kDa (HSP90) a molecular chaperone, associates with VEGFR2 in response to VEGF. The last 130 amino acids of VEGFR2 C-terminal portion are involved in the association of VEGFR2 with HSP90. HSP90 associated with VEGFR2 is involved in regulating the activity of a Rho-associated protein kinase (ROCK) that is required to phosphorylate FAK on residue S732 (Le Bouef et al. 2004, 2006).
Reaction: VEGFA:p-6Y-VEGFR2:p-SHB:p-5Y-PTK2:SRC-1 [plasma membrane] + HSP90AA1(2-732) [cytosol] → VEGFA:p-6Y-VEGFR2:p-SHB:p-5Y-PTK2:SRC-1:HSP90AA1 [plasma membrane]
Where:
  VEGFA:p-6Y-VEGFR2:p-SHB:p-5Y-PTK2:SRC-1:HSP90AA1 = complex of VEGFA:p-6Y-VEGFR2:p-SHB:p-5Y-PTK2:SRC-1, HSP90AA1(2-732)
PMID: 15247219, 16760434
Next: step 13, step 11

Step 11. RHOA:GTP:Mg2+ binds ROCK1,ROCK2
RHOA propagates downstream signals by binding to effector proteins such as Rho-associated, coiled-coil containing protein kinases (ROCKs). ROCKs consist of an amino-terminal kinase domain, followed by a Rho-binding domain (RBD) and a carboxy terminal cysteine-rich domain (CRD) located within the pleckstrin homology (PH) motif. RHOA:GTP interacts with the RBD domain and activates the phosphotransferase activity (Ishizaki et al. 1996, Amano et al. 2000).
Heat-shock protein of 90 kDa (HSP90) recruited to VEGFR2 initiates the activation of Rho-dependent kinase (ROCK) (Le Boeuf et al. 2004, 2006).
Reaction: ROCK1,ROCK2 [cytosol] + RHOA:GTP [plasma membrane] → RHOA:GTP:ROCK1,ROCK2 [plasma membrane]
Activated by: VEGFA:p-6Y-VEGFR2:p-SHB:p-5Y-PTK2:SRC-1:HSP90AA1 [plasma membrane]
Where:
  ROCK1,ROCK2 = any of Rock1, ROCK2
  RHOA:GTP = complex of GTP, RhoA
  RHOA:GTP:ROCK1,ROCK2 = complex of ROCK1,ROCK2, RHOA:GTP
PMID: 21242007, 21445309, 11082274, 8617235, 15247219, 16760434
Follows, from another pathway: NGEF exchanges GTP for GDP on RHOA (in EPHA-mediated growth cone collapse)
Next: step 12
Leads on, in another pathway, to: Activated ROCK phosphorylates MRLCs (in EPHA-mediated growth cone collapse)

Step 12. ROCK1,ROCK2 are activated
RHOA propagates downstream signals by binding to effector proteins such as Rho-associated, coiled-coil containing protein kinases (ROCKs). ROCKs consist of an amino-terminal kinase domain, followed by a Rho-binding domain (RBD) and a carboxy terminal cysteine-rich domain (CRD) located within the pleckstrin homology (PH) motif. RHOA:GTP interacts with the RBD domain and activates the phosphotransferase activity (Ishizaki et al. 1996, Amano et al. 2000).
Reaction: RHOA:GTP:ROCK1,ROCK2 [plasma membrane] → RHOA:GTP:Mg2+:Activated ROCK1,ROCK2 [cytosol]
Where:
  RHOA:GTP:Mg2+:Activated ROCK1,ROCK2 = complex of Activated ROCK1,ROCK2, RHOA:GTP:Mg2+
  Activated ROCK1,ROCK2 = any of Rock1, Activated ROCK2
  RHOA:GTP:Mg2+ = complex of GTP, RhoA, Mg2+
PMID: 21242007, 11082274, 8617235
Follows, from another pathway: NGEF exchanges GTP for GDP on RHOA (in EPHA-mediated growth cone collapse)
Next: step 13

Step 13. Active ROCK1,ROCK2 phosphorylates p-5Y-PTK2 on S732
Activated ROCK directly phosphorylates FAK1 on S732. This phosphorylation induces a conformational change that is necessary to trigger the phosphorylation of FAK on Y407 (Le Bouef et al. 2006).
Reaction: VEGFA:p-6Y-VEGFR2:p-SHB:p-5Y-PTK2:SRC-1:HSP90AA1 [plasma membrane] + ATP [cytosol] → ADP [cytosol] + VEGFA:p-6Y-VEGFR2:pS-SHB:p-5Y,S732-PTK2:SRC-1:HSP90AA1 [plasma membrane]
Enzyme or catalyst: RHOA:GTP:Mg2+:Activated ROCK1,ROCK2 [cytosol], protein serine/threonine kinase activity (EC 2.7.11.-)
Where:
  VEGFA:p-6Y-VEGFR2:pS-SHB:p-5Y,S732-PTK2:SRC-1:HSP90AA1 = complex of VEGFA:p-6Y-VEGFR2:pS-SHB:p-5Y,S732-PTK2, HSP90AA1(2-732), SRC-1
  VEGFA:p-6Y-VEGFR2:pS-SHB:p-5Y,S732-PTK2 = complex of VEGFA dimer:p-6Y-VEGFR2 dimer:p-S-SHB, p-5Y,S732-PTK2
  p-5Y,S732-PTK2: with O4'-phospho-L-tyrosine at 397, O4'-phospho-L-tyrosine at 576, O4'-phospho-L-tyrosine at 577, O4'-phospho-L-tyrosine at 861, O4'-phospho-L-tyrosine at 925, O-phospho-L-serine at 732
PMID: 16760434
Next: step 23

Step 14. p-6Y-VEGFR2 binds SH2D2A
Two-hybrid mapping showed that tyrosine 951 (Y951) serves as the binding site for T-cell specific adapter molecule (TSAD/ SH2 domain-containing protein 2A (SH2D2A)), also referred as VEGF-receptor-associated protein (VRAP) (Wu et al. 2000). SH2D2A mediates vasular permeability downstream of VEGFR2 by forming a complex with c-SRC (Sun et al. 2012). Site-directed mutation of Y951 to phenylalanine (Y951F) in the VEGFR2, or siRNA mediated silencing of SH2D2A expression, prevented VEGFA mediated cytoskeletal reorganisation and migration but not mitogenicity (Matsumoto et al. 2005).
Reaction: SH2D2A [cytosol] + VEGFA dimer:p-6Y-VEGFR2 dimer [plasma membrane] → VEGFA dimer:p-6Y-VEGFR2 dimer:SH2D2A [plasma membrane]
Where:
  VEGFA dimer:p-6Y-VEGFR2 dimer:SH2D2A = complex of SH2D2A, VEGFA dimer:p-6Y-VEGFR2 dimer
PMID: 15962004, 10692392, 22689825
Next: step 15

Step 15. SRC1-1 binds SH2D2A and is recruited to VEGFR2
SH2D2A (also known as TSAD) bound to VEGFR2 forms a complex with Src to regulate stress fiber formation and endothelial cell (EC) migration. This contributes to EC migration during pathological angiogenesis and thus the recruitment of SH2D2A is associated with cancer angiogenesis (Matsumoto et al. 2005).
Reaction: SRC-1 [cytosol] + VEGFA dimer:p-6Y-VEGFR2 dimer:SH2D2A [plasma membrane] → VEGFA dimer:p-6Y-VEGFR2 dimer:SH2D2A:SRC-1 [plasma membrane]
Where:
  VEGFA dimer:p-6Y-VEGFR2 dimer:SH2D2A:SRC-1 = complex of SRC-1, VEGFA dimer:p-6Y-VEGFR2 dimer:SH2D2A
PMID: 15962004, 22689825
Next: step 16

Step 16. Phosphorylation of SRC-1
SRC is activated in vivo and in vitro in a VEGF/SH2D2A-dependent manner. VEGF induces phosphorylation of the activating Y418 residue, located on the c-SRC kinase activation loop, but also decreases phosphorylation of the negative regulatory Y527 (Sun et al. 2012).
Reaction: VEGFA dimer:p-6Y-VEGFR2 dimer:SH2D2A:SRC-1 [plasma membrane] + ATP [cytosol] → ADP [cytosol] + VEGFA:p-6Y-VEGFR2:SH2D2A:p-Y418-SRC-1 [plasma membrane]
Enzyme or catalyst: VEGFA dimer:p-6Y-VEGFR2 dimer:SH2D2A:SRC-1 [plasma membrane], protein tyrosine kinase activity (EC 2.7.10.2)
Where:
  VEGFA:p-6Y-VEGFR2:SH2D2A:p-Y418-SRC-1 = complex of p-Y419-SRC(2-536) {O4'-phospho-L-tyrosine at 419}, VEGFA dimer:p-6Y-VEGFR2 dimer:SH2D2A
PMID: 22689825
Next: step 17

Step 17. AXL binds SRC-1
AXL/UFO (Tyrosine-protein kinase receptor UFO) is a member of the TAM (Tyro3/Axl/Mer) family of receptor tyrosine kinases (RTKs). AXL has been implicated in angiogenesis because of its ability to promote angiogenically related cellular responses in endothelial cells (Holland et al, 2005). AXL is required for VEGFA-dependent activation of PI3K. Activated Src family kinases recruit AXL via its juxtamembrane domain and thereby trigger ligand-independent autophosphorylation of AXL that promotes association with PI3K and activation (Ruan & Kazlauskas 2012).
Reaction: AXL + VEGFA:p-6Y-VEGFR2:SH2D2A:p-Y418-SRC-1 → VEGFA:p-6Y-VEGFR2:SH2D2A:p-Y418-SRC-1:AXL
Compartment: plasma membrane
Where:
  VEGFA:p-6Y-VEGFR2:SH2D2A:p-Y418-SRC-1:AXL = complex of AXL, VEGFA:p-6Y-VEGFR2:SH2D2A:p-Y418-SRC-1
PMID: 22327215
Next: step 18

Step 18. AXL autophosphorylates on Y779 and Y821
VEGFA-dependent activation of VEGFR2 causes autophosphorylation and activation of the Axl receptor tyrosine kinase via Src-1:SH2D2A-dependent reaction. Phosphorylation of Axl tyrosine residues 779 and 821 (773 and 815 in mouse) is required for VEGFA-dependent binding of the p85-subunit of PI3K and activation of PI3K (Ruan & Kazlauskas, 2012).
Reaction: VEGFA:p-6Y-VEGFR2:SH2D2A:p-Y418-SRC-1:AXL [plasma membrane] + 2 ATP [cytosol] → VEGFA:p-6Y-VEGFR2:SH2D2A:p-Y418-SRC-1:p-Y779,Y821-AXL [plasma membrane] + 2 ADP [cytosol]
Enzyme or catalyst: VEGFA:p-6Y-VEGFR2:SH2D2A:p-Y418-SRC-1:AXL [plasma membrane], protein tyrosine kinase activity (active unit: AXL) (EC 2.7.10.2)
Where:
  VEGFA:p-6Y-VEGFR2:SH2D2A:p-Y418-SRC-1:p-Y779,Y821-AXL = complex of VEGFA:p-6Y-VEGFR2:SH2D2A:p-Y418-SRC-1, p-Y779,Y821-AXL
  p-Y779,Y821-AXL: with O4'-phospho-L-tyrosine at 779, O4'-phospho-L-tyrosine at 821
PMID: 22327215
Next: step 19

Step 19. p-AXL binds PI3K
Axl with its two phosphorylated YxxM motifs associates with the p85 subunit of PI3K and mediates VEGFA mediated activation of PI3K/AKT pathway (Ruan & Kazlauskas, 2012).
Reaction: PI3K [cytosol] + VEGFA:p-6Y-VEGFR2:SH2D2A:p-Y418-SRC-1:p-Y779,Y821-AXL [plasma membrane] → VEGFA:p-6Y-VEGFR2:SH2D2A:p-Y418-SRC-1:p-Y779,Y821-AXL:PI3K [plasma membrane]
Where:
  PI3K = complex of PI3K-catalytic subunit, PI3K-regulatory subunit
  PI3K-catalytic subunit = any of PIK3CA, PIK3CB
  PI3K-regulatory subunit = any of PIK3R1, PIK3R2
  VEGFA:p-6Y-VEGFR2:SH2D2A:p-Y418-SRC-1:p-Y779,Y821-AXL:PI3K = complex of PI3K, VEGFA:p-6Y-VEGFR2:SH2D2A:p-Y418-SRC-1:p-Y779,Y821-AXL
PMID: 22327215
Next: step 37

Step 20. Integrin alphaVbeta3 binds p-6Y-VEGFR2
Several receptor tyrosine kinases (RTKs) are known to associate with integrins, and it has been suggested that focal adhesion kinase (FAK) is at the crossroads of these signaling pathways. On endothelial cells integrin alphaVbeta3 acts as a regulator of VEGFR2 signaling and shown to be necessary for angiogenic response (Hood et al. 2003). In mouse endothelial cells VEGF stimulated complex formation between VEGFR2 and beta3 integrin. This association between alphaVbeta3 with VEGFR2 appears to be synergistic, because VEGFR2 activation induces beta3 integrin tyrosine phosphorylation, which, in turn, enhances the phosphorylation of VEGFR2 and mediates the activation of mitogenic pathways involving focal adhesion kinase (FAK) and stress-activated protein kinase-2/p38 (SAPK2/p38) (Masson-Gadais et al. 2003, Mahabaleshwar et al. 2006, Somanath et al. 2009). This promotes activation of alphaVbeta3 and results in the increase of ligand binding ability (integrin activation), integrin ligation, and phosphorylation of beta3 integrin by cSrc.
Reaction: VEGFA dimer:p-6Y-VEGFR2 dimer + Integrin alphaVbeta3 → VEGFA:p-6Y-VEGFR2:Integrin alphaVbeta3
Compartment: plasma membrane
Where:
  Integrin alphaVbeta3 = complex of ITGB3, ITGAV(31-1048)
  VEGFA:p-6Y-VEGFR2:Integrin alphaVbeta3 = complex of VEGFA dimer:p-6Y-VEGFR2 dimer, Integrin alphaVbeta3
PMID: 12820653, 12952943, 17030947, 19267251
Next: step 21

Step 21. PTK2beta binds alphaVbeta3
Proline tyrosine kinase 2-beta (PTK2B), also known as cell adhesion kinase-beta or related adhesion focal tyrosine kinase, is a nonreceptor protein-tyrosine kinase closely related to focal adhesion kinase (FAK1) that couples receptors, including integrins, with a variety of downstream effectors such as small G proteins belonging to the Ras and Rho families, mitogen-activated protein kinases, protein kinase C, and inositol phosphate metabolism (Avraham et al. 2000). PYK2B has been shown to play a critical role in the adhesion and migration of many cell types. PYK2B has been shown to localise to integrin and has been demonstrated to associate directly with integrin beta3 cytoplasmic tail (Butler & Blystone 2005, Duong & Rodan 2000, Le Boeuf et al. 2006).
Reaction: PTK2B [cytosol] + VEGFA:p-6Y-VEGFR2:Integrin alphaVbeta3 [plasma membrane] → VEGFA:p-6Y-VEGFR2:Integrin alphaVbeta3:PTK2B [plasma membrane]
Where:
  VEGFA:p-6Y-VEGFR2:Integrin alphaVbeta3:PTK2B = complex of PTK2B, VEGFA:p-6Y-VEGFR2:Integrin alphaVbeta3
PMID: 10704819, 11056520, 15695828
Next: step 22

Step 22. SRC-1 phosphorylates PTK2-beta
Proline tyrosine kinase 2-beta (PTK2B/PYK2) is rapidly tyrosine phosphorylated on Y402 through Src-kinases in response to ligation of integrin beta3.
Reaction: VEGFA:p-6Y-VEGFR2:Integrin alphaVbeta3:PTK2B [plasma membrane] + ATP [cytosol] → ADP [cytosol] + VEGFA:p-6Y-VEGFR2:Integrin alphaVbeta3:p-Y402-PTK2B [plasma membrane]
Enzyme or catalyst: VEGFA:p-6Y-VEGFR2:p-SHB:p-Y397-PTK2:SRC-1 [plasma membrane], protein tyrosine kinase activity (active unit: SRC-1) (EC 2.7.10.2)
Where:
  VEGFA:p-6Y-VEGFR2:Integrin alphaVbeta3:p-Y402-PTK2B = complex of PTK2B {O4'-phospho-L-tyrosine at 402}, VEGFA:p-6Y-VEGFR2:Integrin alphaVbeta3
PMID: 15695828
Next: step 23

Step 23. p-Y402-PTK2B phosphorylates p-5Y,S732-PTK2 on Y407
Phosphorylation of S732 in FAK1 changes its conformation making Y407 accessible to Proline tyrosine kinase 2-beta (PTK2B). pY402-PTK2B then triggers the phosphorylation of FAK1 on Y407 (Le Boeuf et al. 2006). Phosphorylation of Y407 is required to recruit paxillin and vinculin to FAK1 and to ensure formation of focal adhesions and cell migration (Le Boeuf et al. 2004).
Reaction: VEGFA:p-6Y-VEGFR2:pS-SHB:p-5Y,S732-PTK2:SRC-1:HSP90AA1 [plasma membrane] + ATP [cytosol] → ADP [cytosol] + VEGFA:p-6Y-VEGFR2:p-SHB:p-6Y,S732-PTK2:SRC-1:HSP90AA1 [plasma membrane]
Enzyme or catalyst: VEGFA:p-6Y-VEGFR2:Integrin alphaVbeta3:p-Y402-PTK2B [plasma membrane], protein tyrosine kinase activity (EC 2.7.10.2)
Where:
  VEGFA:p-6Y-VEGFR2:p-SHB:p-6Y,S732-PTK2:SRC-1:HSP90AA1 = complex of HSP90AA1(2-732), VEGFA:p-6Y-VEGFR2:p-SHB:p-6Y,S732-PTK2, SRC-1
  VEGFA:p-6Y-VEGFR2:p-SHB:p-6Y,S732-PTK2 = complex of VEGFA dimer:p-6Y-VEGFR2 dimer:p-S-SHB, p-6Y,S732-PTK2
  p-6Y,S732-PTK2: with O4'-phospho-L-tyrosine at 397, O4'-phospho-L-tyrosine at 576, O4'-phospho-L-tyrosine at 577, O4'-phospho-L-tyrosine at 861, O4'-phospho-L-tyrosine at 925, O4'-phospho-L-tyrosine at 407, O-phospho-L-serine at 732
PMID: 15247219, 16760434
Next: step 26, step 24

Step 24. PXN binds p-6Y,S732-PTK2
Paxillin (PXN) is a multidomain scaffolding protein localized primarily in focal adhesions. It binds with focal adhesion kinase (FAK1, also known as PTK2) and is recruited to the focal adhesions. VEGF induced a quick and marked increase in the recruitment of both paxillin and vinculin to FAK (Abedi & Zachary 1997).
Reaction: PXN [cytosol] + VEGFA:p-6Y-VEGFR2:p-SHB:p-6Y,S732-PTK2:SRC-1:HSP90AA1 [plasma membrane] → VEGFA:p-6Y-VEGFR2:p-SHB:p-7Y-PTK2:SRC-1:HSP90:PXN [plasma membrane]
Where:
  VEGFA:p-6Y-VEGFR2:p-SHB:p-7Y-PTK2:SRC-1:HSP90:PXN = complex of PXN, VEGFA:p-6Y-VEGFR2:p-SHB:p-6Y,S732-PTK2:SRC-1:HSP90AA1
PMID: 9182576
Next: step 25

Step 25. PTK2 and SRC-1 phosphorylate PXN on Y31 and Y118
Upon stimulation FAK1 (also known as PTK2), in association with Src family kinases (SFKs) phosphorylates paxillin (PXN) at two main sites- tyrosine 31 and tyrosine 118. These phosphorylated sites provides the functional SH2-binding sites for members of the Crk family of SH2-SH3 adaptor proteins (Bellis et al. 1995, Shaller & Schaefer 2001).
Reaction: VEGFA:p-6Y-VEGFR2:p-SHB:p-7Y-PTK2:SRC-1:HSP90:PXN [plasma membrane] + 2 ATP [cytosol] → 2 ADP [cytosol] + VEGFA:p-6Y-VEGFR2:p-SHB:p-7Y-PTK2:SRC-1:HSP90:p-Y31,Y118-PXN [plasma membrane]
Enzyme or catalyst: VEGFA:p-6Y-VEGFR2:p-SHB:p-7Y-PTK2:SRC-1:HSP90:PXN [plasma membrane], protein tyrosine kinase activity (EC 2.7.10.2)
Where:
  VEGFA:p-6Y-VEGFR2:p-SHB:p-7Y-PTK2:SRC-1:HSP90:p-Y31,Y118-PXN = complex of VEGFA:p-6Y-VEGFR2:p-SHB:p-6Y,S732-PTK2:SRC-1:HSP90AA1, p-Y31,Y118-PXN
  p-Y31,Y118-PXN: with O4'-phospho-L-tyrosine at 31, O4'-phospho-L-tyrosine at 118
PMID: 11695992, 7615549
Next: step 28

Step 26. BCAR1 binds p-7Y-PTK2
P130CAS (Crk-associated substrate/BCAR1) is an adaptor protein which upon phosphorylation recruits additional signaling proteins that link the scaffold to the actin cytoskeleton of the cell (Klemke at al. 1998). The C-terminal proline-rich region of Focal adhesion kinase (FAK1) spanning amino acids 712-718 binds the SH3 domain-containing region of p130CAS (Polte & Hanks 1995). P130CAS also interacts with Src-family kinases (SFKs) via its C-terminal Src-binding domain (SBD). Though FAK1 has no tyrosine kinase activity towards p130CAS, it contributes to p130CAS phosphorylation by interacting with SFKs (Ruest et al. 2001).
Reaction: VEGFA:p-6Y-VEGFR2:p-SHB:p-6Y,S732-PTK2:SRC-1:HSP90AA1 [plasma membrane] + BCAR1 [cytosol] → VEGFA:p-6Y-VEGFR2:p-SHB:p-6Y,S732-PTK2:SRC-1:HSP90AA1:BCAR1 [plasma membrane]
Where:
  VEGFA:p-6Y-VEGFR2:p-SHB:p-6Y,S732-PTK2:SRC-1:HSP90AA1:BCAR1 = complex of VEGFA:p-6Y-VEGFR2:p-SHB:p-6Y,S732-PTK2:SRC-1:HSP90AA1, BCAR1
PMID: 9472046
Next: step 27

Step 27. PTK2/SRC-1 phosphorylates BCAR1
P130CAS (CRK-associated substrate/BCAR1) contains multiple protein-protein interaction domains including an N-terminal SH3 domain, an interior substrate domain (SD), a Src-binding domain (SBD) near the C-terminus and a conserved C-terminal Cas-family homology (CCH) domain. The SH3 and CCH domains mediate localization to focal adhesions (FAs) while SD and SBD are involved in initiating signaling events (Meenderink et al. 2010, Shin et al. 2004). The BCAR1 SD undergoes tyrosine phosphorylation and mediates signals by recruiting downstream effectors. The SD is characterised by fifteen YxxP motifs, of which ten can be efficiently phosphorylated by Src family kinases (SFKs) (Shin et al. 2004). PTK2/FAK kinase phosphorylates the nearby SBD tyrosines 664 and 666 (mouse 668/670). These SBD tyrosines provide the additional binding sites for Src-SH2 domains, stabilizing the SRC-BCAR1 association (Ruest et al. 2001). Note: Phosphorylated tyrosine numbering in human BCAR1 is based on similarity with the mouse p130Cas.
Reaction: VEGFA:p-6Y-VEGFR2:p-SHB:p-6Y,S732-PTK2:SRC-1:HSP90AA1:BCAR1 [plasma membrane] + 12 ATP [cytosol] → 12 ADP [cytosol] + VEGFA:p-6Y-VEGFR2:p-SHB:p-7Y-PTK2:SRC-1:HSP90:p-12Y-BCAR1 [plasma membrane]
Enzyme or catalyst: VEGFA:p-6Y-VEGFR2:p-SHB:p-6Y,S732-PTK2:SRC-1:HSP90AA1:BCAR1 [plasma membrane], protein tyrosine kinase activity (EC 2.7.10.2)
Where:
  VEGFA:p-6Y-VEGFR2:p-SHB:p-7Y-PTK2:SRC-1:HSP90:p-12Y-BCAR1 = complex of p-Y12-BCAR1, VEGFA:p-6Y-VEGFR2:p-SHB:p-6Y,S732-PTK2:SRC-1:HSP90AA1
  p-Y12-BCAR1: with O4'-phospho-L-tyrosine at 234, O4'-phospho-L-tyrosine at 249, O4'-phospho-L-tyrosine at 267, O4'-phospho-L-tyrosine at 287, O4'-phospho-L-tyrosine at 306, O4'-phospho-L-tyrosine at 327, O4'-phospho-L-tyrosine at 362, O4'-phospho-L-tyrosine at 372, O4'-phospho-L-tyrosine at 387, O4'-phospho-L-tyrosine at 410, O4'-phospho-L-tyrosine at 664, O4'-phospho-L-tyrosine at 666
PMID: 15247284, 20976150, 11604500
Next: step 28

Step 28. CRK binds BCAR1 and or PXN
CRK (CT10 Regulator of Kinase) is composed of one SH2 and one or two SH3 domains. This adaptor protein binds with phosphorylated tyrosine motifs found in proteins involved in cell spreading, actin reorganisation, and cell migration. Paxillin (PAX) and p130CAS are the two major focal adhesion components that binds with CRK to form multiprotein signaling complexes and regulate cell migration (Klemke et al. 1998, Valles et al. 2004, Lamorte et al. 2003).
Reaction: VEGFA:p-6Y-VEGFR2:p-SHB:p-7Y-PTK2:SRC-1:HSP90:p-12Y-BCAR1,VEGFA:p-6Y-VEGFR2:p-SHB:p-7Y-PTK2:SRC-1:HSP90:p-Y31,Y118-PXN [plasma membrane] + CRK [cytosol] → VEGFA:p-6Y-VEGFR2:p-SHB:p-7Y-PTK2:SRC-1:HSP90:p-12Y-BCAR1/p-Y31,Y118-PAX:CRK [plasma membrane]
Where:
  VEGFA:p-6Y-VEGFR2:p-SHB:p-7Y-PTK2:SRC-1:HSP90:p-12Y-BCAR1,VEGFA:p-6Y-VEGFR2:p-SHB:p-7Y-PTK2:SRC-1:HSP90:p-Y31,Y118-PXN = any of VEGFA:p-6Y-VEGFR2:p-SHB:p-7Y-PTK2:SRC-1:HSP90:p-12Y-BCAR1, VEGFA:p-6Y-VEGFR2:p-SHB:p-7Y-PTK2:SRC-1:HSP90:p-Y31,Y118-PXN
  VEGFA:p-6Y-VEGFR2:p-SHB:p-7Y-PTK2:SRC-1:HSP90:p-12Y-BCAR1/p-Y31,Y118-PAX:CRK = complex of VEGFA:p-6Y-VEGFR2:p-SHB:p-7Y-PTK2:SRC-1:HSP90:p-12Y-BCAR1,VEGFA:p-6Y-VEGFR2:p-SHB:p-7Y-PTK2:SRC-1:HSP90:p-Y31,Y118-PXN, CRK
PMID: 9472046, 12857867, 15308668
Next: step 29

Step 29. DOCK180:ELMO binds CRK
The SH3 domain of CRK interacts constitutively with proline rich motifs present in Dedicator of cytokinesis (DOCK180), an exchange factor for RAC1. Unlike many GEFs, DOCK180 does not contain a conserved Dbl homology (DH) domain. Instead, it has a DHR2 or DOCKER domain capable of loading RAC1 with GTP (Brugnera et al 2002). Binding of DOCK180 to RAC1 alone is insufficient for GTP loading, a DOCK180-ELMO interaction is required. Engulfment and cell motility protein 1 (ELMO1) or ELMO2 form a complex with DOCK180 which functions as a bipartite GEF to optimally activate RAC1 (Gumienny et al 2001, Brugnera et al 2002, Birge et al. 2009).
Reaction: DOCK180:ELMO1,ELMO2 [cytosol] + VEGFA:p-6Y-VEGFR2:p-SHB:p-7Y-PTK2:SRC-1:HSP90:p-12Y-BCAR1/p-Y31,Y118-PAX:CRK [plasma membrane] → CRK:DOCK180:ELMO1,ELMO2:VEGFA:p-6Y-VEGFR2:p-SHB:p-7Y-PTK2:SRC-1:HSP90:p-12Y-BCAR1,VEGFA:p-6Y-VEGFR2:p-SHB:p-7Y-PTK2:SRC-1:HSP90:p-Y31,Y118-PXN [plasma membrane]
Where:
  DOCK180:ELMO1,ELMO2 = complex of ELMO1,ELMO2, DOCK1
  ELMO1,ELMO2 = any of ELMO1, ELMO2
  CRK:DOCK180:ELMO1,ELMO2:VEGFA:p-6Y-VEGFR2:p-SHB:p-7Y-PTK2:SRC-1:HSP90:p-12Y-BCAR1,VEGFA:p-6Y-VEGFR2:p-SHB:p-7Y-PTK2:SRC-1:HSP90:p-Y31,Y118-PXN = complex of CRK:DOCK180:ELMO1,ELMO2, VEGFA:p-6Y-VEGFR2:p-SHB:p-7Y-PTK2:SRC-1:HSP90:p-12Y-BCAR1,VEGFA:p-6Y-VEGFR2:p-SHB:p-7Y-PTK2:SRC-1:HSP90:p-Y31,Y118-PXN
  CRK:DOCK180:ELMO1,ELMO2 = complex of ELMO1,ELMO2, DOCK1, CRK
PMID: 19426560, 11595183, 15308668, 12134158
Next: step 30

Step 30. DOCK180:ELMO exchanges GTP for GDP, activating RAC1
RAC1 is activated from inactive GDP-bound state to active GTP-bound form by the GEF activity of DOCK180:ELMO complex. RAC1 signaling facilitates VEGF-stimulated angiogenesis by regulating endothelial cell migration and vascular permeability. RAC1 promotes migration by stimulating actin reorganisation to form membrane ruffles and lamellipodia. RAC1 is also a critical component of endothelial NADPH oxidase promoting reactive oxygen species (ROS) prodcution. Specifically, VEGF acts through RAC1 to stimulate lamellipodia formation at the leading edge of polarized cells for directional migration, or chemotaxis. RAC1 induces vascular permeability in part by disrupting endothelial cell-cell junctions (Soga et al. 2001a, Soga et al. 2001b, Claesson-Welsh & Welsh, 2013).
Reaction: GTP [cytosol] + RAC1:GDP [plasma membrane] → RAC1:GTP [plasma membrane] + GDP [cytosol]
Enzyme or catalyst: CRK:DOCK180:ELMO1,ELMO2:VEGFA:p-6Y-VEGFR2:p-SHB:p-7Y-PTK2:SRC-1:HSP90:p-12Y-BCAR1,VEGFA:p-6Y-VEGFR2:p-SHB:p-7Y-PTK2:SRC-1:HSP90:p-Y31,Y118-PXN [plasma membrane], guanyl-nucleotide exchange factor activity (active unit: CRK:DOCK180:ELMO1,ELMO2)
Where:
  RAC1:GDP = complex of GDP, RAC1
  RAC1:GTP = complex of GTP, RAC1
PMID: 23216836, 11525641, 11775025, 12134158
Next: step 42, step 44

Step 31. p-6Y-VEGFR2 binds NCK
In response to VEGF, the increased actin polymerization required to trigger actin based motility involves the recruitment of adapter protein NCK to VEGFR2 (Lamalice et al. 2007). Phosphorylated tyrosine 1214 in VEGFR2 is the binding site for NCK. NCK later recruits FYN and PAK2, which are required for the activation of SAPK2/p38 activation, formation of stress fibers, and endothelial cell migration (Lamalice et al. 2006, Stoletov et al. 2004, Lu et al. 1997). NCK also participates in a signaling pathway leading to actin nucleation and polymerization through its interactions with N WASP and WAVE1 (Stoletov et al. 2004, Rhoatgi et al. 2001).
Reaction: VEGFA dimer:p-6Y-VEGFR2 dimer [plasma membrane] + NCK1,NCK2 [cytosol] → VEGFA dimer:p-6Y-VEGFR2 dimer:NCK1,NCK2 [plasma membrane]
Where:
  NCK1,NCK2 = any of NCK1, NCK2
  VEGFA dimer:p-6Y-VEGFR2 dimer:NCK1,NCK2 = complex of VEGFA dimer:p-6Y-VEGFR2 dimer, NCK1,NCK2
PMID: 11340081, 9024622, 17395884, 16966330, 15051508
Next: step 32

Step 32. p-6Y-VEGFR2 binds FYN
Tyrosine-1214 phosphorylation allows recruitment of cytoplasmic tyrosine kinase FYN along with NCK to VEGFR2. FYN and NCK associate with each other. This complex mediates phosphorylation of p21-activated protein kinase 2 (PAK2) and subsequent activation of p38MAPK mediating actin reorganization and cell migration (Lamalice et al. 2006).
Reaction: VEGFA dimer:p-6Y-VEGFR2 dimer:NCK1,NCK2 [plasma membrane] + Fyn [cytosol] → VEGFA dimer:p-6Y-VEGFR2 dimer:NCK1,NCK2:FYN [plasma membrane]
Where:
  VEGFA dimer:p-6Y-VEGFR2 dimer:NCK1,NCK2:FYN = complex of VEGFA dimer:p-6Y-VEGFR2 dimer:NCK1,NCK2, Fyn
PMID: 14724572, 16966330
Next: step 33

Step 33. FYN autophosphorylates
FYN recruited to VEGFR2 is activated; this is required for VEGF-induced actin remodelling and endothelial migration. Once Y531 in the negative regulatory site is dephosphorylated by a phosphatase, FYN undergoes autophosphorylation on Y420 (Yeo et al. 2011).
Reaction: VEGFA dimer:p-6Y-VEGFR2 dimer:NCK1,NCK2:FYN [plasma membrane] + ATP [cytosol] → VEGFA dimer:p-6Y-VEGFR2 dimer:NCK1,NCK2:p-Y420-FYN [plasma membrane] + ADP [cytosol]
Enzyme or catalyst: VEGFA dimer:p-6Y-VEGFR2 dimer:NCK1,NCK2:FYN [plasma membrane], protein tyrosine kinase activity (active unit: Fyn) (EC 2.7.10.2)
Where:
  VEGFA dimer:p-6Y-VEGFR2 dimer:NCK1,NCK2:p-Y420-FYN = complex of VEGFA dimer:p-6Y-VEGFR2 dimer:NCK1,NCK2, p-Y420-FYN
  p-Y420-FYN: with O4'-phospho-L-tyrosine at 420
PMID: 20658524
Next: step 34

Step 34. p-Y420-FYN is phosphorylated on S21
FYN has multiple phosphorylation sites which can affect its kinase activity. Among these phosphorylation sites, serine 21 (S21) has been identified as a target site for protein kinase A (PKA). The phosphorylation of FYN S21 is critical for both FYN's tyrosine kinase activity and its focal adhesion targeting (Yeo et al. 2007).
Reaction: VEGFA dimer:p-6Y-VEGFR2 dimer:NCK1,NCK2:p-Y420-FYN [plasma membrane] + ATP [cytosol] → ADP [cytosol] + VEGFA dimer:p-6Y-VEGFR2 dimer:NCK1,NCK2:p-S21,Y420-FYN [plasma membrane]
Enzyme or catalyst: Protein kinase A catalytic subunit [cytosol], protein serine/threonine kinase activity (EC 2.7.11.-)
Where:
  VEGFA dimer:p-6Y-VEGFR2 dimer:NCK1,NCK2:p-S21,Y420-FYN = complex of VEGFA dimer:p-6Y-VEGFR2 dimer:NCK1,NCK2, p-S21,Y420-FYN
  p-S21,Y420-FYN: with O4'-phospho-L-tyrosine at 420, O-phospho-L-serine at 21
  Protein kinase A catalytic subunit = any of PRKACA, PRKACB, PRKACG
PMID: 20658524
Next: step 35

Step 35. PAK2 binds NCK
P21-activated kinase 2 (PAK2) is an effector of GTP-bound CDC42. It associates with NCK and possibly links activated CDC42 to the SAPK2/p38 module (Lamalice et al. 2006, Zhao et al. 2000).
Reaction: PAK2 dimer [cytosol] + VEGFA dimer:p-6Y-VEGFR2 dimer:NCK1,NCK2:p-S21,Y420-FYN [plasma membrane] → VEGFA dimer:p-6Y-VEGFR2 dimer:NCK1,NCK2:p-S21,Y420-FYN:PAK2 [plasma membrane]
Where:
  PAK2 dimer = complex of 2 PAK2
  VEGFA dimer:p-6Y-VEGFR2 dimer:NCK1,NCK2:p-S21,Y420-FYN:PAK2 = complex of PAK2 dimer, VEGFA dimer:p-6Y-VEGFR2 dimer:NCK1,NCK2:p-S21,Y420-FYN
PMID: 10805734, 16966330
Next: step 47

Step 36. p-6Y-VEGFR2 binds PI3K
Activation of VEGFR2 results in the activation of phosphatidylinositol 3-kinase (PI3K) which plays an important role in regulating endothelial proliferation, migration and survival (Jiang et al. 2000). Activation of PI3K is also essential for VEGF-stimulated nitric oxide (NO) production from endothelial cells via protein kinase B (PKB/AKT) signaling to eNOS (Nitric oxide synthase, endothelial) (Blanes et al. 2007). Upon stimulation by VEGF the p85 regulatory subunit of PI3K is recruited to phosphorylated tyrosine-801 of VEGFR2 (Dayanir et al. 2001).
Reaction: PI3K [cytosol] + VEGFA dimer:p-6Y-VEGFR2 dimer [plasma membrane] → VEGFA dimer:p-6Y-VEGFR2 dimer:PI3K [plasma membrane]
Where:
  VEGFA dimer:p-6Y-VEGFR2 dimer:PI3K = complex of PI3K, VEGFA dimer:p-6Y-VEGFR2 dimer
PMID: 11278468, 10677529, 17303569
Next: step 37

Step 37. VEGFA dimer:p-6Y-VEGFR2 dimer:PI3K phosphorylates PIP2 to PIP3
PI3-kinase (PI3K) catalyzes the phosphorylation of inositol phospholipids at the 3 position to generate phosphatidylinositol 3,4,5-trisphosphate and phosphatidylinositol 3,4-bisphosphate. PIP2 and PIP3 generated serve as lipid substrates where they recruit guanine nucleotide exchange factors (GEFs) like VAV (Proto-oncogene vav) that catalyze the exchange of GDP for GTP on Rac, activating it (Han et al. 1998). VAV2 acts downstream of VEGF to activate Rac1 (Garretta et al. 2007).
Reaction: PIP2 [plasma membrane] + ATP [cytosol] → PIP3 [plasma membrane] + ADP [cytosol]
Enzyme or catalyst: VEGFA dimer:p-6Y-VEGFR2 dimer:PI3K/VEGFA:p-6Y-VEGFR2:SH2D2A:p-Y418-SRC-1:p-Y772,Y814-AXL:PI3K [plasma membrane], 1-phosphatidylinositol-4,5-bisphosphate 3-kinase activity (active unit: PI3K) (EC 2.7.1.153)
Where:
  PIP2 = 1-phosphatidyl-1D-myo-inositol 4,5-bisphosphate(5-)
  PIP3 = 1-phosphatidyl-1D-myo-inositol 3,4,5-trisphosphate(7-)
  VEGFA dimer:p-6Y-VEGFR2 dimer:PI3K/VEGFA:p-6Y-VEGFR2:SH2D2A:p-Y418-SRC-1:p-Y772,Y814-AXL:PI3K = any of VEGFA dimer:p-6Y-VEGFR2 dimer:PI3K, VEGFA:p-6Y-VEGFR2:SH2D2A:p-Y418-SRC-1:p-Y779,Y821-AXL:PI3K
PMID: 12660731, 17199126, 9438848, 17686471
Next: step 38, step 44
Leads on, in another pathway, to: PIP3 recruits PDPK1 to the membrane (in GPVI-mediated activation cascade)

Step 38. PI(3,4,5)P3 binds VAV1,2,3
Vav interacts directly with PIP2 and PIP3, with a fivefold selectivity for PIP3 over PIP2. PIP3 gives a twofold stimulation of Vav1 GEF activity while PIP2 leads to 90% inhibition. Binding probably occurs through the PH domain, known to bind phosphoinositides.
Reaction: PIP3 [plasma membrane] + VAV1,2,3 [cytosol] → PIP3:VAV1,2,3 [plasma membrane]
Where:
  VAV1,2,3 = any of VAV1, VAV2, VAV3
  PIP3:VAV1,2,3 = complex of PIP3, VAV1,2,3
PMID: 9438848
Follows, from another pathway: p-Y348-SYK phosphorylates VAV family (in GPVI-mediated activation cascade); PI3K alpha, beta, gamma convert PIP2 to PIP3 (in GPVI-mediated activation cascade)
Next: step 39
Leads on, in another pathway, to: VAV1 is a GEF for Rho/Rac family GTPases (in GPVI-mediated activation cascade); VAV1,2,3:PI(3,4,5)P3 binds p-6Y-SYK (in FCGR3A-mediated phagocytosis)

Step 39. Src kinases phosphorylate VAV
Following VEGF treatment, VAV2 phosphorylation on tyrosine 172 stimulates its GEF activity for RAC1 (Garrett et al. 2007) and thus plays an important role in linking VEGFR2 to endothelial migration. VAV exists in an auto-inhibitory state, folded in such a way as to inhibit the GEF activity of its DH domain. This folding is mediated through binding of tyrosines in the acidic domain to the DH domain and through binding of the calponin homology (CH) domain to the C1 region. Activation of VAV is thought to involve three events which relieve this auto-inhibition: phosphorylation of tyrosines in the acidic domain causes them to be displaced from the DH domain; binding of a ligand to the CH domain may cause it to release the C1 domain; binding of the PI3K product PIP3 to the PH domain may alter its conformation (Aghazadeh et al. 2000). VAV is phosphorylated on a tyrosine residue (Y174 in VAV1, 172 in VAV2, 173 in VAV3) in the acidic domain. This is mediated by Src and related family tyrosine kinases (Deckert et al. 1996, Schuebel et al. 1998).
Reaction: ATP [cytosol] + PIP3:VAV1,2,3 [plasma membrane] → p-VAV family:PIP3 [plasma membrane] + ADP [cytosol]
Enzyme or catalyst: VEGFA:p-6Y-VEGFR2:p-SHB:p-Y397-PTK2:SRC-1 [plasma membrane], protein tyrosine kinase activity (active unit: SRC-1) (EC 2.7.10.2)
Where:
  p-VAV family:PIP3 = complex of PIP3, p-VAV family
  p-VAV family = any of p-Y174-VAV1, p-Y172-VAV2, p-Y173-VAV3
  p-Y174-VAV1: with O4'-phospho-L-tyrosine at 174
  p-Y172-VAV2: with O4'-phospho-L-tyrosine at 172
  p-Y173-VAV3: with O4'-phospho-L-tyrosine at 173
PMID: 11007481, 10395673, 9822605, 9099726, 8986718, 17686471
Next: step 40

Step 40. p-VAV family:PIP3 binds RAC1:GDP
Tyrosine-phosphorylated VAVs bind RAC1:GDP as RAC1 guanine nucleotide exchange factors (GEFs), catalysing the exchange of bound GDP for GTP. RAC1 is a key regulator for actin cytoskeleton and cell migration and is also a critical component of endothelial NADPH oxidase (Wittmann et al. 2003, Tan et al. 2008, Ushio–Fukai 2007, Price et al. 2002).
Reaction: p-VAV family:PIP3 + RAC1:GDP → p-VAV family:PIP3:RAC1:GDP
Compartment: plasma membrane
Where:
  p-VAV family:PIP3:RAC1:GDP = complex of p-VAV family:PIP3, RAC1:GDP
PMID: 11896053, 12796474, 17686471, 17511588
Next: step 41